Target: IL12A
Organism: Homo sapiens
Identifier: P29459
Protein name: Interleukin-12 subunit alpha

Regulation collected from pathway and interaction resources:
- REL (Proto-oncogene c-Rel) activates IL12A [HINT, SPIKE; PMID 12820969, 19122653, 20876114, 16166378]
- RELA (Transcription factor p65) activates IL12A [HINT, Wang; PMID 19122653, 20876114]
- IRF5 (Interferon regulatory factor 5) activates IL12A [InnateDB, Wang; PMID 21240265]
- Signalling regulators without a cited paper, each activates IL12A: FOS, IL1B, JUN, NFKB1, NOS2, STAT1, STAT3 [Wang]; NFKB1+RELA [KEGG-MEDICUS]
- Signalling regulators without a cited paper, each inhibits IL12A: IL4 [Wang]
- NFKB1 complex induces transcription of IL12A [CytReg, ExTRI, TRRUST; PMID 11602633, 14568984, 15871905, 17579043, 17892401, 17982049, 18690006, 19049962, 19122653, 19164128, 19185846, 20876114, 21736731, 22070873]
- NFKB1+NFKB2 complex induces transcription of IL12A [CytReg, ExTRI, TRRUST; PMID 11602633, 14568984, 15871905, 17579043, 17892401, 17982049, 18690006, 19049962, 19122653, 19164128, 19185846, 20876114, 21736731, 22070873]
- NFKB1+REL complex induces transcription of IL12A [CytReg, ExTRI, TRRUST; PMID 11602633, 14568984, 15871905, 17579043, 17892401, 17982049, 18690006, 19049962, 19122653, 19164128, 19185846, 20876114, 21736731, 22070873]
- NFKB1+RELA complex induces transcription of IL12A [CytReg, ExTRI, KEGG-MEDICUS, TRRUST; PMID 11602633, 14568984, 15871905, 17579043, 17892401, 17982049, 18690006, 19049962, 19122653, 19164128, 19185846, 20876114, 21736731, 22070873]
- NFKB1+RELB complex induces transcription of IL12A [CytReg, ExTRI, TRRUST; PMID 11602633, 14568984, 15871905, 17579043, 17892401, 17982049, 18690006, 19049962, 19122653, 19164128, 19185846, 20876114, 21736731, 22070873]
- NFKB2 complex induces transcription of IL12A [CytReg, ExTRI, TRRUST; PMID 11602633, 14568984, 15871905, 17579043, 17892401, 17982049, 18690006, 19049962, 19122653, 19164128, 19185846, 20876114, 21736731, 22070873]
- NFKB2+REL complex induces transcription of IL12A [CytReg, ExTRI, TRRUST; PMID 11602633, 14568984, 15871905, 17579043, 17892401, 17982049, 18690006, 19049962, 19122653, 19164128, 19185846, 20876114, 21736731, 22070873]
- NFKB2+RELA complex induces transcription of IL12A [CytReg, ExTRI, TRRUST; PMID 11602633, 14568984, 15871905, 17579043, 17892401, 17982049, 18690006, 19049962, 19122653, 19164128, 19185846, 20876114, 21736731, 22070873]
- NFKB2+RELB complex induces transcription of IL12A [CytReg, ExTRI, TRRUST; PMID 11602633, 14568984, 15871905, 17579043, 17892401, 17982049, 18690006, 19049962, 19122653, 19164128, 19185846, 20876114, 21736731, 22070873]
- REL complex induces transcription of IL12A [CytReg, ExTRI, TRRUST; PMID 11602633, 14568984, 15871905, 17579043, 17892401, 17982049, 18690006, 19049962, 19122653, 19164128, 19185846, 20876114, 21736731, 22070873]
- RELA complex induces transcription of IL12A [CytReg, ExTRI, TRRUST; PMID 11602633, 14568984, 15871905, 17579043, 17892401, 17982049, 18690006, 19049962, 19122653, 19164128, 19185846, 20876114, 21736731, 22070873]
- RELA+RELB complex induces transcription of IL12A [CytReg, ExTRI, TRRUST; PMID 11602633, 14568984, 15871905, 17579043, 17892401, 17982049, 18690006, 19049962, 19122653, 19164128, 19185846, 20876114, 21736731, 22070873]
- RELB complex induces transcription of IL12A [CytReg, ExTRI, TRRUST; PMID 11602633, 14568984, 15871905, 17579043, 17892401, 17982049, 18690006, 19049962, 19122653, 19164128, 19185846, 20876114, 21736731, 22070873]
- REL+RELA complex induces transcription of IL12A [CytReg, ExTRI, TRRUST; PMID 11602633, 14568984, 15871905, 17579043, 17892401, 17982049, 18690006, 19049962, 19122653, 19164128, 19185846, 20876114, 21736731, 22070873]
- REL+RELB complex induces transcription of IL12A [CytReg, ExTRI, TRRUST; PMID 11602633, 14568984, 15871905, 17579043, 17892401, 17982049, 18690006, 19049962, 19122653, 19164128, 19185846, 20876114, 21736731, 22070873]
- REL (Proto-oncogene c-Rel) induces transcription of IL12A [CytReg, ExTRI, GEREDB; PMID 11602633, 12820969, 14568984, 15871905, 16166378, 17892401, 17982049, 19122653, 19185846, 20876114, 21402701, 22893703, 25565375]
- IRF1 (Interferon regulatory factor 1) induces transcription of IL12A [ARACNe-GTEx, CytReg, ExTRI, GEREDB, KEGG, TFe, TRRUST, DoRothEA confidence A; PMID 12517966, 14568984, 15240709, 15489234, 15871905, 16219795, 16622221, 16824573, 19164128, 22904313]
- RELA (Transcription factor p65) induces transcription of IL12A [CytReg, ExTRI, KEGG, TRRUST, DoRothEA confidence A; PMID 14568984, 17579043, 17982049, 18690006, 19122653, 19164128, 19185846, 20876114, 22070873]
- NFKB1 (Nuclear factor NF-kappa-B p105 subunit) induces transcription of IL12A [CytReg, KEGG, TRRUST, DoRothEA confidence A; PMID 11602633, 14568984, 15871905, 17579043, 17982049, 18690006, 19164128]
- IRF8 (Interferon regulatory factor 8) induces transcription of IL12A [CytReg, ExTRI, GEREDB, KEGG, TRRUST, DoRothEA confidence A; PMID 15489234, 16622221, 19164128, 20709027]
- STAT1 (Signal transducer and activator of transcription 1-alpha/beta) induces transcription of IL12A [CytReg, ExTRI, KEGG, PAZAR, SIGNOR, DoRothEA confidence A; PMID 19029990, 19164128, 20709027, 21987655]
- AR (Androgen receptor) induces transcription of IL12A [CytReg, ExTRI, HTRIdb; PMID 23941877, 26939703, 20610535]
- IRF3 (Interferon regulatory factor 3) induces transcription of IL12A [CytReg, ExTRI; PMID 16219795, 16824573, 19164128]
- EGR1 (Early growth response protein 1) induces transcription of IL12A [ExTRI, NTNU.Curated, PAZAR, DoRothEA confidence D; PMID 15289351, 17117479]
- IRF5 (Interferon regulatory factor 5) induces transcription of IL12A [CytReg, ExTRI, KEGG; PMID 16824573, 19164128]
- IRF7 (Interferon regulatory factor 7) induces transcription of IL12A [CytReg, ExTRI, NTNU.Curated; PMID 16824573, 19164128]
- JUN (Transcription factor Jun) induces transcription of IL12A [ExTRI, KEGG, TRRUST, DoRothEA confidence A; PMID 16600913, 22904313]
- SP1 (Transcription factor Sp1) induces transcription of IL12A [CytReg, ExTRI; PMID 12576336, 14568984]
- IRF4 (Interferon regulatory factor 4) induces transcription of IL12A [CytReg; PMID 19164128]
- IRF9 (Interferon regulatory factor 9) induces transcription of IL12A [CytReg; PMID 19164128]
- NFKB2 (Nuclear factor NF-kappa-B p100 subunit) induces transcription of IL12A [CytReg; PMID 17982049]
- STAT2 (Signal transducer and activator of transcription 2) induces transcription of IL12A [CytReg; PMID 19164128]
- STAT3 (Signal transducer and activator of transcription 3) induces transcription of IL12A [CytReg, ExTRI, GEREDB, NTNU.Curated; PMID 19185846]
- Transcription factors without a cited paper, each regulates transcription of IL12A: FOS [KEGG, PAZAR, DoRothEA confidence A]
- hsa-miR-21 targets the mRNA of IL12A [miRTarBase; PMID 25327529, 27571873]
- Binding partners, no direction known: EBI3 [HINT, HPRD, InnateDB; PMID 18033300, 934235, 9342359]; IL1A [Cui2007, Wang]

Intercellular roles and location: extracellular, intracellular, ligand, secreted, transmembrane
SIGNOR pathways: SARS-CoV CYTOKINE STORM
SignaLink pathways: JAK/STAT; Toll-like receptor